# ADGRE1
Organism: Homo sapiens
Protein name: Adhesion G protein-coupled receptor E1

Ligands in cell-cell communication lists:
- Glycerol: listed by MetaLinksDB; metabolite binding; score 620
- Sulfate: listed by MetaLinksDB; metabolite binding; score 621